Transcription co-factors SKI and SKIL protein partners
Homo sapiens pathway, WikiPathways WP4533
Classified as: transcription pathway

Several proteins are partners of SKI and / or SKIL. The interacting domains are often not identified.

Steps of the pathway (the order is not curated; it follows the arrows of the diagram):
1. PRMT5 -- SKI
2. SKI -- Sav
3. SKI -- LATS2
4. Sav -- SKIL
5. SKIL -- ING2
6. SKIL -- LATS1
7. SKIL -- MECP2
8. SKIL -- STK3
9. LATS2 -- SKIL
10. HDAC1 -- SKI
11. HDAC3 -- SKI
12. SATB2 -- SKI
13. NF1 -- SKI
14. MERTK -- SKI
15. (TEAD1, TEAD2, TEAD3, TEAD4) -- SKI
16. Mob -- SKI
17. SIN3A -- SKIL

Gene products (18): TEAD1, TEAD2, TEAD3, TEAD4, LATS1, LATS2, SKIL, MECP2, SATB2, MERTK, NF1, ING2, SKI, HDAC1, PRMT5, HDAC3, STK3, SIN3A

References:
- Tecalco-Cruz AC et al. (2018) Transcriptional cofactors Ski and SnoN are major regulators of the TGF-β/Smad signaling pathway in health and disease. Signal Transduct Target Ther. PMID 29892481